# KDO2-lipid A 4'-(2-aminoethyl diphosphate)
KEGG compound C21462

## Properties
Formula: C112H208N3O42P3
Exact mass: 2360.3445
Mol weight: 2361.76

## Reactions
Phosphatidylethanolamine + KDO2-lipid A <=> Diacylglycerol + KDO2-lipid A 4'-(2-aminoethyl diphosphate) (R11556, EC 2.7.8.43)

## Classification
Lipids > SL  Saccharolipids > SL02 Acylaminosugar glycans

## Cross-references
PubChem: 329728085
